Non ABC Multidrug Exporter (N-MDE)
Organism: Homo sapiens
Source: TCDB, family

Members (2):
- OCRL, RALBP1